# Polyprotein P1234 (gene (REFSEQ) SINDBIS VIRUS; HYPOTHETICAL PROTEIN, UniProt P03317, HMDBP12367); also called P1234, Non-structural polyprotein, p270 nonstructural polyprotein

Organism: Sindbis virus
EC: 2.1.1.-, 2.7.7.-, 3.4.22.-, 3.6.1.15, 3.6.1.74, 3.6.4.13, 3.2.2.-, 2.7.7.19, 2.7.7.48
Specific function: Inactive precursor of the viral replicase, which is activated by cleavages carried out by the viral protease nsP2.The early replication complex formed by the polyprotein P123 and nsP4 synthesizes minus-strand RNAs (PubMed:8107248, PubMed:7517863). Polyprotein P123 is a short-lived polyprotein that accumulates during early stage of infection (PubMed:8107248, PubMed:7517863). As soon P123 is cleaved into mature proteins, the plus-strand RNAs synthesis begins (PubMed:8107248, PubMed:7517863).The early replication complex formed by the polyprotein P123' and nsP4 synthesizes minus-strand RNAs (Probable). Polyprotein P123' is a short-lived polyprotein that accumulates during early stage of infection (Probable). As soon P123' is cleaved into mature proteins, the plus-strand RNAs synthesis begins (Probable).Cytoplasmic capping enzyme that catalyzes two virus-specific reactions: methyltransferase and nsP1 guanylyltransferase (PubMed:7831320). mRNA-capping is necessary since all viral RNAs are synthesized in the cytoplasm, and host capping enzymes are restricted to the nucleus (Probable). The enzymatic reaction involves a covalent link between 7-methyl-GMP and nsP1, whereas eukaryotic capping enzymes form a covalent complex only with GMP (Probable). nsP1 capping consists in the following reactions: GTP is first methylated into 7-methyl-GMP and then is covalently linked to nsP1 to form the m7GMp-nsP1 complex from which 7-methyl-GMP complex is transferred to the mRNA to create the cap structure (Probable). NsP1 is needed for the initiation of the minus-strand RNAs synthesis (PubMed:1824787). Probably serves as a membrane anchor for the replication complex composed of nsP1-nsP4 (By similarity). Palmitoylated nsP1 is remodeling host cell cytoskeleton, and induces filopodium-like structure formation at the surface of the host cell (By similarity).Multifunctional protein whose N-terminus is part of the RNA polymerase complex and displays NTPase, RNA triphosphatase and helicase activities (By similarity). NTPase and RNA triphosphatase are involved in viral RNA capping and helicase keeps a check on the dsRNA replication intermediates (By similarity). The C-terminus harbors a protease that specifically cleaves the polyproteins and releases the mature proteins (By similarity). Required for the shutoff of minus-strand RNAs synthesis (PubMed:8627744). Specifically inhibits the host IFN response by promoting the nuclear export of host STAT1 (By similarity). Also inhibits host transcription by inducing rapid proteasome-dependent degradation of POLR2A, a catalytic subunit of the RNAPII complex (PubMed:22514352, PubMed:17108023, PubMed:30232189). The resulting inhibition of cellular protein synthesis serves to ensure maximal viral gene expression and to evade host immune response (Probable).Seems to be essential for minus-strand RNAs and subgenomic 26S mRNAs synthesis (PubMed:8057460). Displays mono-ADP-ribosylhydrolase activity (PubMed:28150709). ADP-ribosylation is a post-translantional modification that controls various processes of the host cell and the virus probably needs to revert it for optimal viral replication (PubMed:28150709). Binds proteins of G3BP family and sequesters them into the viral RNA replication complexes thereby inhibiting the formation of host stress granules on viral mRNAs (PubMed:18684830). The nsp3-G3BP complexes bind viral RNAs and probably orchestrate the assembly of viral replication complexes, thanks to the ability of G3BP family members to self-assemble and bind DNA (By similarity).Seems to be essential for minus-strand RNAs and subgenomic 26S mRNAs synthesis (Probable). Displays mono-ADP-ribosylhydrolase activity (Probable). ADP-ribosylation is a post-translational modification that controls various processes of the host cell and the virus probably needs to revert it for optimal viral replication (Probable). Binds proteins of G3BP family and sequesters them into the viral RNA replication complexes thereby inhibiting the formation of host stress granules on viral mRNAs (Probable). The nsp3'-G3BP complexes bind viral RNAs and probably orchestrate the assembly of viral replication complexes, thanks to the ability of G3BP family members to self-assemble and bind DNA (By similarity).RNA dependent RNA polymerase (PubMed:8107248, PubMed:7517863, PubMed:19036396). Replicates genomic and antigenomic RNA by recognizing replications specific signals. The early replication complex formed by the polyprotein P123 and nsP4 synthesizes minus-strand RNAs (PubMed:8107248, PubMed:7517863, PubMed:2529379). The late replication complex composed of fully processed nsP1-nsP4 is responsible for the production of genomic and subgenomic plus-strand RNAs (PubMed:8107248, PubMed:7517863). The core catalytic domain of nsP4 also possesses terminal adenylyltransferase (TATase) activity that is probably involved in maintenance and repair of the poly(A) tail, an element required for replication of the viral genome (PubMed:17005674).
Domains: A1pp; (PF01661), RdRP_2 (PF00978), Viral_helicase1 (PF01443), Vmethyltransf (PF01660), Peptidase_C9 (PF01707)

## Gene Ontology
Biological process: suppression by virus of host type I interferon-mediated signaling pathway; suppression by virus of host transcription; suppression by virus of host STAT1 activity; transcription, DNA-dependent; positive stranded viral RNA replication; negative regulation of stress granule assembly; 7-methylguanosine mRNA capping; suppression by virus of host RNA polymerase II activity
Cellular component: host cell filopodium; host cell plasma membrane; host cell nucleus; host cell cytoplasmic vesicle membrane; membrane
Molecular function: metal ion binding; RNA-directed RNA polymerase activity; polynucleotide 5'-phosphatase activity; cysteine-type peptidase activity; mRNA methyltransferase activity; polynucleotide adenylyltransferase activity; nucleoside-triphosphatase activity; adenylyltransferase activity; ADP-ribosyl-[dinitrogen reductase] hydrolase activity; RNA helicase activity; GTP binding; RNA binding; ATP binding

## References
PMID 6322438, PMID 6308269, PMID 6577423, PMID 6291034, PMID 2904446, PMID 2529379, PMID 2521676, PMID 2142454, PMID 1924357, PMID 1448929, PMID 7517863, PMID 8107248, PMID 8610444, PMID 9499091, PMID 10888610, PMID 16391235, PMID 7831320, PMID 2141206, PMID 1824787, PMID 8057460, PMID 8627744, PMID 16571828, PMID 17005674, PMID 17108023, PMID 18684830, PMID 19036396, PMID 22514352, PMID 28150709, PMID 29419763, PMID 30232189, PMID 23010928